# Tiludronic acid
KEGG compound C08141
Also called: Tiludronate

Properties
- Formula: C7H9ClO6P2S
- Exact mass: 317.9284
- Mol weight: 318.61

Comment
- Same as: D08599

Cross-references
- CAS: 89987-06-4
- PubChem: 10341
- ChEBI: 9598
- NIKKAJI: J476.064F
